ferric pyrophosphate
Homo sapiens, Comparative Toxicogenomics Database, MeSH C049051

Interactions in context:
- [ferric pyrophosphate co-treated with Iodine] results in increased expression of TF protein (PMID 16772442)
- [ferric pyrophosphate co-treated with Iodine] results in increased expression of TFRC protein (PMID 16772442)
